One subsystem of Koduru2022 - Lactobacillus casei LC5 (BioModels MODEL2210190003), a genome-scale metabolic model of Lacticaseibacillus casei: 93 reactions and 63 genes.

- Chorismate + L-Glutamine => 4-amino-4-deoxychorismate + L-Glutamate in the cytosol. 4-amino-4-deoxychorismate synthase (EC 2.6.1.85), encoded by COBRAProtein64 [BGL52_RS11135].
- 4-amino-4-deoxychorismate => 4-Aminobenzoate + H+ + Pyruvate in the cytosol. 4-aminobenzoate synthase (EC 4.1.3.38), encoded by COBRAProtein63 [BGL52_RS08630].
- 2-Amino-4-hydroxy-6-hydroxymethyl-7,8-dihydropteridine diphosphate + 4-Aminobenzoate => Dihydropteroate + Diphosphate in the cytosol. dihydropteroate synthase, encoded by COBRAProtein671 [BGL52_RS09845].
- ATP + Dihydropteroate + L-Glutamate => ADP + 7,8-Dihydrofolate + H+ + Phosphate in the cytosol. dihydrofolate synthase (EC 6.3.2.12), encoded by COBRAProtein176 [BGL52_RS06575].
- 7,8-Dihydrofolate + H+ + NADPH <=> NADP+ + 5,6,7,8-Tetrahydrofolate in the cytosol. dihydrofolate reductase (EC 1.5.1.3), encoded by COBRAProtein175 [BGL52_RS07255].
- 10-Formyltetrahydrofolate + 5-Amino-1-(5-Phospho-D-ribosyl)imidazole-4-carboxamide <=> 5-Formamido-1-(5-phospho-D-ribosyl)imidazole-4-carboxamide + 5,6,7,8-Tetrahydrofolate in the cytosol. phosphoribosylaminoimidazolecarboxamide formyltransferase (EC 2.1.2.3), encoded by COBRAProtein80 [BGL52_RS09085].
- ATP + Formate + 5,6,7,8-Tetrahydrofolate => 10-Formyltetrahydrofolate + ADP + Phosphate in the cytosol. formate-tetrahydrofolate ligase (EC 6.3.4.3), encoded by COBRAProtein202 [BGL52_RS07605].
- 10-Formyltetrahydrofolate + L-Methionyl-tRNA (Met) => N Formylmethionyl tRNA + 5,6,7,8-Tetrahydrofolate in the cytosol. Methionyl tRNA formyltransferase (EC 2.1.2.9), encoded by COBRAProtein206 [BGL52_RS08405].
- 10-Formyltetrahydrofolate + N1-(5-Phospho-D-ribosyl)glycinamide <=> N2-Formyl-N1-(5-phospho-D-ribosyl)glycinamide + H+ + 5,6,7,8-Tetrahydrofolate in the cytosol. phosphoribosylglycinamide formyltransferase (EC 2.1.2.2), encoded by COBRAProtein248 [BGL52_RS09090].
- N1-(5-Phospho-D-ribosyl)glycinamide + H2O + 5,10-Methenyltetrahydrofolate <=> N2-Formyl-N1-(5-phospho-D-ribosyl)glycinamide + 2 H+ + 5,6,7,8-Tetrahydrofolate in the cytosol. Phosphoribosylglycinamide formyltransferase (EC 2.1.2.2), encoded by COBRAProtein248 [BGL52_RS09090].
- L-Serine + 5,6,7,8-Tetrahydrofolate <=> Glycine + H2O + 5,10-Methylenetetrahydrofolate in the cytosol. glycine hydroxymethyltransferase (EC 2.1.2.1), encoded by COBRAProtein251 [BGL52_RS06145].
- Glycine + NAD+ + 5,6,7,8-Tetrahydrofolate <=> CO2 + 5,10-Methylenetetrahydrofolate + NADH + Ammonium in the cytosol. glycine synthase (EC 2.1.2.10), encoded by COBRAProtein55 [BGL52_RS06890].
- 5,10-Methylenetetrahydrofolate + NADP+ <=> 5,10-Methenyltetrahydrofolate + NADPH in the cytosol. methylenetetrahydrofolate dehydrogenase (NADP) (EC 1.5.1.5), encoded by COBRAProtein355 [BGL52_RS08470].
- H2O + 5,10-Methenyltetrahydrofolate <=> 10-Formyltetrahydrofolate + H+ in the cytosol. methenyltetrahydrofolate cyclohydrolase (EC 3.5.4.9), encoded by COBRAProtein355 [BGL52_RS08470].
- H2O + 5,10-Methenyltetrahydrofolate <=> 5-Formyltetrahydrofolate + H+ in the cytosol. S Aminomethyldihydrolipoylprotein 6S tetrahydrofolate aminomethyltransferase (ammonia forming) (EC 2.1.2.10), encoded by COBRAProtein248 [BGL52_RS09090].
- H+ + 5,10-Methylenetetrahydrofolate + NADH => 5-Methyltetrahydrofolate + NAD+ in the cytosol. 5,10-methylenetetrahydrofolate reductase (NADH) (EC 1.5.1.20), encoded by COBRAProtein359 [BGL52_RS02690].
- H+ + 5,10-Methylenetetrahydrofolate + NADPH => 5-Methyltetrahydrofolate + NADP+ in the cytosol. 5,10-methylenetetrahydrofolate reductase (NADH) (EC 1.5.1.20), encoded by COBRAProtein359 [BGL52_RS02690].
- 2 Reduced ferredoxin + 5,10-Methylenetetrahydrofolate => 5-Methyltetrahydrofolate + 2 Oxidized ferredoxin in the cytosol. 5,10-methylenetetrahydrofolate reductase (EC 1.5.7.1), encoded by COBRAProtein359 [BGL52_RS02690].
- 3-Methyl-2-oxobutanoate + H2O + 5,10-Methylenetetrahydrofolate <=> 2-Dehydropantoate + 5,6,7,8-Tetrahydrofolate in the cytosol. 3-methyl-2-oxobutanoate hydroxymethyltransferase (EC 2.1.2.11), encoded by COBRAProtein80 [BGL52_RS09085].
- 2-Dehydropantoate <=> 3-Methyl-2-oxobutanoate + Formaldehyde in the cytosol. 2 dehydropantoate formaldehyde lyase 3 methyl 2 oxobutanoate forming (EC 4.1.2.12), encoded by COBRAProtein80 [BGL52_RS09085].
- 2-Dehydropantoate + H+ + NADPH <=> NADP+ + (R)-Pantoate in the cytosol. 2 dehydropantoate 2 reductase (EC 1.1.1.169), encoded by COBRAProtein639 [BGL52_RS12850].
- ATP + L-Glutamate + 5,6,7,8-Tetrahydrofolate <=> ADP + H+ + Phosphate + thfglu in the cytosol. Tetrahydrofolate:L-glutamate gamma-ligase (ADP-forming) (EC 6.3.2.17), encoded by COBRAProtein176 [BGL52_RS06575].
- N-Formimidoyl-L-glutamate + H+ + 5,6,7,8-Tetrahydrofolate => 5-Formiminotetrahydrofolate + L-Glutamate in the cytosol. 5 Formiminotetrahydrofolate L glutamate N formiminotransferase (EC 2.1.2.5), encoded by COBRAProtein206 [BGL52_RS08405].
- Glycine + NAD+ + thglu3 <=> CO2 + mlthglu3 + NADH + Ammonium in the cytosol. glycine synthase (EC 2.1.2.10), encoded by COBRAProtein55 [BGL52_RS06890].
- mlthglu3 + NADP+ => methglu3 + NADPH in the cytosol. methylenefolylpolyglutamate dehydrogenase (NAD) (EC 1.5.1.5), encoded by COBRAProtein355 [BGL52_RS08470].
- H2O + methglu3 <=> 10fthglu3 + H+ in the cytosol. methenylfolylpolyglutamate cyclohydrolase (EC 3.5.4.9), encoded by COBRAProtein355 [BGL52_RS08470].
- L-Serine + thglu3 <=> Glycine + H2O + mlthglu3 in the cytosol. glycine hydroxymethyltransferase (EC 2.1.2.1), encoded by COBRAProtein251 [BGL52_RS06145].
- 2 Reduced ferredoxin + H+ + mlthglu3 => 5mthglu3 + 2 Oxidized ferredoxin in the cytosol. 5,10-methylenefolylpolyglutamate reductase (NADH), encoded by COBRAProtein359 [BGL52_RS02690].
- H+ + mlthglu3 + NADH => 5mthglu3 + NAD+ in the cytosol. 5,10-methylenefolylpolyglutamate reductase (NADH), encoded by COBRAProtein359 [BGL52_RS02690].
- 7,8-Dihydrofolate + NADP+ <=> Folate + NADPH in the cytosol. dihydrofolate reductase (EC 1.5.1.3), encoded by COBRAProtein175 [BGL52_RS07255].
- H+ + 2 Pyruvate => (S)-2-Acetolactate + CO2 in the cytosol. acetolactate synthase (Also catalyzes ACHBS) (EC 4.1.3.18), encoded by COBRAProtein48 [BGL52_RS09545].
- Glyceraldehyde 3-phosphate + H+ + Pyruvate => CO2 + 1-deoxy-D-xylulose 5-phosphate in the cytosol. 1 deoxy D xylulose 5 phosphate synthase (EC 2.2.1.7), encoded by COBRAProtein673 [BGL52_RS02020].
- 5-amino-1-(5-phospho-D-ribosyl)imidazole + H2O => 4-Amino-5-hydroxymethyl-2-methylpyrimidine + Glycolaldehyde + 0.5 O2 + Phosphate in the cytosol. 4-amino-5-hydroxymethyl-2-methylpyrimidine synthetase, encoded by COBRAProtein79 [BGL52_RS04570].
- 4-Amino-5-hydroxymethyl-2-methylpyrimidine + ATP => 4-Amino-2-methyl-5-phosphomethylpyrimidine + ADP + H+ in the cytosol. hydroxymethylpyrimidine kinase (ATP) (EC 2.7.1.49), encoded by COBRAProtein318 [BGL52_RS03185].
- 4-Amino-2-methyl-5-phosphomethylpyrimidine + ATP => 2-Methyl-4-amino-5-hydroxymethylpyrimidine diphosphate + ADP in the cytosol. phosphomethylpyrimidine kinase (EC 2.7.4.7), encoded by COBRAProtein318 [BGL52_RS03185].
- 2-Methyl-4-amino-5-hydroxymethylpyrimidine diphosphate + 4-Methyl-5-(2-phosphoethyl)-thiazole + H+ => Diphosphate + Thiamin monophosphate in the cytosol. thiamine phosphate diphosphorylase (EC 2.5.1.3), encoded by COBRAProtein651 [BGL52_RS01710].
- ATP + Thiamin monophosphate <=> ADP + Thiamine diphosphate in the cytosol. ATP thiamin phosphate phosphotransferase (EC 2.7.4.16), encoded by COBRAProtein431 [BGL52_RS05495].
- H2O + Thiamine diphosphate => H+ + Phosphate + Thiamin monophosphate in the cytosol. Thiamin diphosphate phosphohydrolase (EC 3.6.1.15), encoded by COBRAProtein581 [BGL52_RS10380].
- S-Adenosyl-L-methionine + Dethiobiotin + Reduced ferredoxin + [2Fe-2S] iron-sulfur cluster => Biotin + 5'-Deoxyadenosine + Oxidized ferredoxin + H+ + L-Methionine + [2Fe-1S] desulfurated iron-sulfur cluster in the cytosol. Biotin synthase (EC 2.8.1.6), encoded by COBRAProtein122 [BGL52_RS00685] and COBRAProtein123 [BGL52_RS09060].
- ATP + Biotin + H+ => Biotinyl 5 AMP + Diphosphate in the cytosol. biotin-[acetyl-CoA-carboxylase] ligase (EC 6.3.4.15), encoded by COBRAProtein121 [BGL52_RS03780].
- Apo carboxylase + Biotinyl 5 AMP <=> AMP + Holo-carboxylase in the cytosol. Biotinyl-5'-AMP:apo-[carboxylase] ligase (AMP-forming) (EC 6.3.4.15), encoded by COBRAProtein121 [BGL52_RS03780].
- Biocyt c + H2O <=> Biotin + L-Lysine in the cytosol. N6 D Biotinyl L lysine amidohydrolase (EC 3.5.1.12), encoded by COBRAProtein485 [BGL52_RS06235].
- H+ + NADPH + Riboflavin => NADP+ + Reduced riboflavin in the cytosol. flavin reductase (EC 1.5.1.30), encoded by COBRAProtein204 [BGL52_RS06100].
- H+ + NADH + Riboflavin => NAD+ + Reduced riboflavin in the cytosol. flavin reductase (EC 1.5.1.30), encoded by COBRAProtein204 [BGL52_RS06100].
- 5-Formyltetrahydrofolate + ATP => ADP + 5,10-Methenyltetrahydrofolate + Phosphate in the cytosol. 5-formyltetrahydrofolate cyclo-ligase (EC 6.3.3.2), encoded by COBRAProtein220 [BGL52_RS03375].
- 5-Methyltetrahydropteroyltri-L-glutamate + L-Homocysteine => L-Methionine + Tetrahydropteroyltri-L-glutamate in the cytosol. 5-methyltetrahydropteroyltriglutamate-homocysteine S-methyltransferase (EC 2.1.1.14), encoded by COBRAProtein372 [BGL52_RS02695].
- ATP + NAD+ => ADP + H+ + NADP+ in the cytosol. NAD kinase (EC 2.7.1.23), encoded by COBRAProtein374 [BGL52_RS04560].
- ATP + (R)-Pantothenate => D-4'-Phosphopantothenate + ADP + H+ in the cytosol. pantothenate kinase (EC 2.7.1.33), encoded by COBRAProtein432 [BGL52_RS09910].
- D-4'-Phosphopantothenate + CTP + L-Cysteine => N-((R)-4-Phosphopantothenoyl)-L-cysteine + CDP + H+ + Phosphate in the cytosol. phosphopantothenate-cysteine ligase (EC 6.3.2.5), encoded by COBRAProtein434 [BGL52_RS08415].
- N-((R)-4-Phosphopantothenoyl)-L-cysteine + H+ => CO2 + Pantetheine 4'-phosphate in the cytosol. phosphopantothenoylcysteine decarboxylase (EC 4.1.1.36), encoded by COBRAProtein434 [BGL52_RS08415].
- ATP + H+ + Pantetheine 4'-phosphate <=> Dephospho-CoA + Diphosphate in the cytosol. pantetheine-phosphate adenylyltransferase (EC 2.7.7.3), encoded by COBRAProtein460 [BGL52_RS06935].
- ATP + Dephospho-CoA => ADP + CoA + H+ in the cytosol. dephospho-CoA kinase (EC 2.7.1.24), encoded by COBRAProtein185 [BGL52_RS08840].
- D-4'-Phosphopantothenate + ATP + L-Cysteine => N-((R)-4-Phosphopantothenoyl)-L-cysteine + AMP + H+ + Diphosphate in the cytosol. (R)-4'-Phosphopantothenate:L-cysteine ligase (EC 6.3.2.5), encoded by COBRAProtein434 [BGL52_RS08415].
- ATP + Pyridoxamine => ADP + H+ + Pyridoxamine 5'-phosphate in the cytosol. pyridoxal kinase (Pyridoxamine) (EC 2.7.1.35), encoded by COBRAProtein465 [BGL52_RS02685].
- H2O + O2 + Pyridoxamine 5'-phosphate => Hydrogen peroxide + Ammonium + Pyridoxal 5'-phosphate in the cytosol. pyridoxamine 5'-phosphate oxidase (EC 1.4.3.5), encoded by COBRAProtein697 [BGL52_RS05755] or COBRAProtein698 [BGL52_RS10870].
- ATP + Pyridoxal => ADP + 2 H+ + Pyridoxal 5'-phosphate in the cytosol. pyridoxal kinase (Pyridoxal) (EC 2.7.1.35), encoded by COBRAProtein465 [BGL52_RS02685].
- ATP + Riboflavin => ADP + flavin mononucleotide + H+ in the cytosol. riboflavin kinase (EC 2.7.1.26), encoded by COBRAProtein207 [BGL52_RS08100].
- ATP + flavin mononucleotide + H+ => FAD + Diphosphate in the cytosol. FMN adenylyltransferase (EC 2.7.7.2), encoded by COBRAProtein207 [BGL52_RS08100].
- flavin mononucleotide + H+ + NADH => Reduced FMN + NAD+ in the cytosol. FMN reductase (EC 1.5.1.42), encoded by COBRAProtein208 [BGL52_RS12180].
- Reduced FMN + NAD+ <=> flavin mononucleotide + 2 H+ + NADH in the cytosol. NADH:flavin oxidoreductase (EC 1.5.1.42), encoded by COBRAProtein208 [BGL52_RS12180].
- flavin mononucleotide + H+ + NADPH => Reduced FMN + NADP+ in the cytosol. FMN reductase (NADPH) (EC 1.5.1.38), encoded by COBRAProtein204 [BGL52_RS06100].
- ATP + Thiamin => AMP + H+ + Thiamine diphosphate in the cytosol. thiamine diphosphokinase (EC 2.7.6.2), encoded by COBRAProtein498 [BGL52_RS08370].
- D-Erythrose 4-phosphate + H2O + NAD+ => 4-Phospho-D-erythronate + 2 H+ + NADH in the cytosol. erythrose-4-phosphate dehydrogenase (EC 1.2.1.72), encoded by COBRAProtein247 [BGL52_RS04875].
- 5 Amino 6 5 phosphoribitylamino uracil + H2O => 4 1 D Ribitylamino 5 aminouracil + Phosphate in the cytosol. pyrimidine phosphatase (EC 3.1.3.-), encoded by COBRAProtein544 [BGL52_RS12500].
- Adenylyl-[sulfur-carrier protein] + [2Fe-2S] iron-sulfur cluster <=> Thiocarboxy-[sulfur-carrier protein] in the cytosol. [enzyme]-S-sulfanyl-L-cysteine:adenylyl-[sulfur-carrier protein] sulfurtransferase (EC 2.8.1.4), encoded by COBRAProtein369 [BGL52_RS06560].
- H+ + Menaquinone 7 + NADPH <=> fs_mqn3 + Menaquinol 7 + NADP+ in the cytosol. NAD(P)H dehydrogenase (quinone) (EC 1.6.5.2), encoded by COBRAProtein552 [BGL52_RS03160].
- 3-keto-L-gulonate-6-phosphate + H+ => CO2 + L-Xylulose 5-phosphate in the cytosol. 3-dehydro-L-gulonate-6-phosphate carboxy-lyase (EC 4.1.1.85), encoded by COBRAProtein577 [BGL52_RS14795].
- H+ + Malonyl acyl carrier protein + Malonyl-CoA methyl ester => CO2 + CoA + 3-Oxo-glutaryl-[acyl-carrier protein] methyl ester in the cytosol. 3-Oxo-glutaryl-[ACP] methyl ester synthase (EC 1.1.1.100), encoded by COBRAProtein34 [BGL52_RS10630].
- H+ + NADPH + 3-Oxo-glutaryl-[acyl-carrier protein] methyl ester => 3-Hydroxyglutaryl-[acyl-carrier protein] methyl ester + NADP+ in the cytosol. 3-Oxo-glutaryl-[ACP] methyl ester reductase (EC 1.1.1.100), encoded by COBRAProtein33 [BGL52_RS10635] or COBRAProtein32 [BGL52_RS10355].
- 3-Hydroxyglutaryl-[acyl-carrier protein] methyl ester => Enoylglutaryl-[acyl-carrier protein] methyl ester + H2O in the cytosol. 3-Oxo-glutaryl-[ACP] methyl ester dehydratase (EC 4.2.1.59), encoded by COBRAProtein28 [BGL52_RS10620].
- Enoylglutaryl-[acyl-carrier protein] methyl ester + H+ + NADH => Glutaryl-[acyl-carrier protein] methyl ester + NAD+ in the cytosol. Enoylglutaryl-[ACP] methyl ester reductase (EC 1.3.1.9), encoded by COBRAProtein192 [BGL52_RS10645].
- Glutaryl-[acyl-carrier protein] methyl ester + H+ + Malonyl acyl carrier protein => acyl carrier protein + CO2 + 3-Oxo-pimeloyl-[acyl-carrier protein] methyl ester in the cytosol. 3-Oxo-pimeloyl-[ACP] methyl ester synthase (EC 2.3.1.41), encoded by COBRAProtein34 [BGL52_RS10630].
- acyl carrier protein + H2O => apoprotein + H+ + Pantetheine 4'-phosphate in the cytosol. acyl carrier protein phosphodiesterase (EC 3.1.4.14), encoded by COBRAProtein57 [BGL52_RS13055]. Closed in the default model.
- apoprotein + CoA => acyl carrier protein + H+ + Adenosine 3',5'-bisphosphate in the cytosol. acyl-carrier protein synthase (EC 2.7.8.7), encoded by (COBRAProtein58 [BGL52_RS08340] and COBRAProtein57 [BGL52_RS13055]) or (COBRAProtein59 [BGL52_RS10650] and COBRAProtein57 [BGL52_RS13055]).
- H+ + NADPH + 3-Oxo-pimeloyl-[acyl-carrier protein] methyl ester => 3-Hydroxypimeloyl-[acyl-carrier protein] methyl ester + NADP+ in the cytosol. 3-Oxo-pimeloyl-[ACP] methyl ester reductase (EC 1.1.1.100), encoded by COBRAProtein33 [BGL52_RS10635] or COBRAProtein32 [BGL52_RS10355].
- 3-Hydroxypimeloyl-[acyl-carrier protein] methyl ester => Enoylpimeloyl-[acyl-carrier protein] methyl ester + H2O in the cytosol. 3-Oxo-pimeloyl-[ACP] methyl ester dehydratase (EC 4.2.1.59), encoded by COBRAProtein28 [BGL52_RS10620].
- Enoylpimeloyl-[acyl-carrier protein] methyl ester + H+ + NADH => NAD+ + Pimeloyl-[acyl-carrier protein] methyl ester in the cytosol. Enoylpimeloyl-[ACP] methyl ester reductase (EC 1.3.1.9), encoded by COBRAProtein192 [BGL52_RS10645].
- ATP + Pyridoxine <=> ADP + H+ + Pyridoxine phosphate in the cytosol. ATP:pyridoxine 5'-phosphotransferase (EC 2.7.1.35), encoded by COBRAProtein465 [BGL52_RS02685].
- ATP + N_Ribosylnicotinamide <=> ADP + H+ + NMN in the cytosol. ATP N ribosylnicotinamide 5 phosphotransferase (EC 2.7.1.22), encoded by COBRAProtein207 [BGL52_RS08100].
- ATP + H+ + NMN => NAD+ + Diphosphate in the cytosol. ATP nicotinamide nucleotide adenylyltransferase (EC 2.7.7.1), encoded by COBRAProtein382 [BGL52_RS08710].
- H2O + NAD+ => ADPribose + H+ + Nicotinamide in the cytosol. NAD nucleosidase (EC 3.2.2.5), no gene assigned.
- H2O + Nicotinamide <=> Nicotinate + Ammonium in the cytosol. nicotinamidase (EC 3.5.1.19), no gene assigned.
- H+ + Nicotinate + 5-Phospho-alpha-D-ribose 1-diphosphate => Nicotinate D-ribonucleotide + Diphosphate in the cytosol. NAPRTase (EC 2.4.2.11), encoded by COBRAProtein376 [BGL52_RS09350].
- ATP + H+ + Nicotinate D-ribonucleotide => Deamino-NAD+ + Diphosphate in the cytosol. nicotinate-nucleotide adenylyltransferase (EC 2.7.7.18), encoded by COBRAProtein382 [BGL52_RS08710].
- ATP + Deamino-NAD+ + Ammonium => AMP + H+ + NAD+ + Diphosphate in the cytosol. NAD synthase (nh4) (EC 6.3.1.5), encoded by COBRAProtein375 [BGL52_RS09340].
- ATP + Deamino-NAD+ + L-Glutamine + H2O => AMP + L-Glutamate + H+ + NAD+ + Diphosphate in the cytosol. NAD synthase (glutamine-hydrolysing) (EC 6.3.5.1), encoded by COBRAProtein375 [BGL52_RS09340].
- ATP + H2O + Nicotinate + 5-Phospho-alpha-D-ribose 1-diphosphate => ADP + Nicotinate D-ribonucleotide + Phosphate + Diphosphate in the cytosol. nicotinic acid mononucleotide pyrophosphorylase (EC 2.4.2.11), encoded by COBRAProtein376 [BGL52_RS09350].
- 2-Amino-4-hydroxy-6-D-erythro-1,2,3-trihydroxypropyl-7,8-dihydropteridine => 2-Amino-4-hydroxy-6-hydroxymethyl-7,8-dihydropteridine + Glycolaldehyde in the cytosol. dihydroneopterin aldolase (EC 4.1.2.25), encoded by COBRAProtein627 [BGL52_RS02795] or COBRAProtein626 [BGL52_RS02365] or COBRAProtein628 [BGL52_RS09840].
- 2-Amino-4-hydroxy-6-hydroxymethyl-7,8-dihydropteridine + ATP => 2-Amino-4-hydroxy-6-hydroxymethyl-7,8-dihydropteridine diphosphate + AMP + H+ in the cytosol. 2 amino 4 hydroxy 6 hydroxymethyldihydropteridine diphosphokinase, encoded by COBRAProtein676 [BGL52_RS09830] or COBRAProtein677 [BGL52_RS09835].
- H2O + Thiamin => 4-Amino-5-hydroxymethyl-2-methylpyrimidine + 4-Methyl-5-(2-hydroxyethyl)-thiazole + H+ in the cytosol. thiaminase (EC 3.5.99.2), encoded by COBRAProtein650 [BGL52_RS01695].
- 4-Methyl-5-(2-hydroxyethyl)-thiazole + ATP => 4-Methyl-5-(2-phosphoethyl)-thiazole + ADP + H+ in the cytosol. hydroxyethylthiazole kinase (EC 2.7.1.50), encoded by COBRAProtein641 [BGL52_RS01705].
- GTP + H2O => 2-Amino-4-hydroxy-6-(erythro-1,2,3-trihydroxypropyl)dihydropteridine triphosphate + Formate + H+ in the cytosol. GTP cyclohydrolase I (EC 3.5.4.16), encoded by COBRAProtein667 [BGL52_RS08025].
- ATP + Formate + thglu3 => 10fthglu3 + ADP + Phosphate in the cytosol. formate-folylpolyglutamate ligase (EC 6.3.4.3), encoded by COBRAProtein202 [BGL52_RS07605].

Genes: COBRAProtein48, COBRAProtein57, COBRAProtein58, COBRAProtein59, COBRAProtein63, COBRAProtein64, COBRAProtein79, COBRAProtein80, COBRAProtein121, COBRAProtein122, COBRAProtein123, COBRAProtein175, COBRAProtein176, COBRAProtein185, COBRAProtein202, COBRAProtein204, COBRAProtein206, COBRAProtein207, COBRAProtein208, COBRAProtein220, COBRAProtein248, COBRAProtein251, COBRAProtein55, COBRAProtein318, COBRAProtein355, COBRAProtein372, COBRAProtein374, COBRAProtein375, COBRAProtein376, COBRAProtein382, COBRAProtein432, COBRAProtein434, COBRAProtein460, COBRAProtein465, COBRAProtein498, COBRAProtein192, COBRAProtein247, COBRAProtein544, COBRAProtein369, COBRAProtein552, COBRAProtein577, COBRAProtein359, COBRAProtein28, COBRAProtein33, COBRAProtein32, COBRAProtein34, COBRAProtein581, COBRAProtein485, COBRAProtein431, COBRAProtein627, COBRAProtein626, COBRAProtein628, COBRAProtein639, COBRAProtein641, COBRAProtein650, COBRAProtein651, COBRAProtein667, COBRAProtein671, COBRAProtein673, COBRAProtein676, COBRAProtein677, COBRAProtein697, COBRAProtein698

Subsystem: Vitamin compounds metabolism